# glycerate dehydrogenase hydroxypyruvate reductase (hprA, PA4626)

Organism: Pseudomonas aeruginosa PAO1
Location: Cytoplasmic
General function: metabolic process, oxidation-reduction process
Specific function: hydroxypyruvate reductase activity, NAD binding

## Gene Ontology
Function: hydroxypyruvate reductase activity; NAD binding
Process: metabolic process; oxidation-reduction process